stearic acid
Danio rerio, Comparative Toxicogenomics Database, MeSH C031183

Effects on cell and tissue processes:
- [propiconazole results in increased fatty acid metabolic process] which results in decreased abundance of stearic acid, in Tissues (PMID 30950260)
- [Tetracycline affects fatty acid metabolic process] which results in increased abundance of stearic acid, in Liver (PMID 32283355)
- [bisphenol A affects lipid metabolic process] which affects the abundance of stearic acid, in Tissues (PMID 36152365)
- [bisphenol AF affects lipid metabolic process] which affects the abundance of stearic acid, in Tissues (PMID 36152365)
- [bisphenol F affects lipid metabolic process] which affects the abundance of stearic acid, in Tissues (PMID 36152365)
